A drug

Properties
Formula: C38H72N2O12. 2H2O
Exact mass: 784.5297
Mol weight: 785.01

Efficacy
Antibacterial, Protein biosynthesis inhibitor

Diseases
Urethritis due to Chlamydia trachomatis
Disseminated Mycobacterium avium complex (MAC) disease

Targets
50S ribosomal subunit

Pathways of the targets
Ribosome (ko03010)

Metabolism
Transporter: ABCB1

Interactions
Transporter inhibition: ABCB1

Class
Antibacterial
DG01551  Macrolide antibiotic
DG01875  15-Membered ring macrolide antibiotic
Transporter substrate
DG01665  ABCB1 substrate
Transporter inhibitor
DG01622  ABCB1 inhibitor

This drug is Azithromycin hydrate (JP19).
KEGG drug D02134
Also called: Azithromycin dihydrate; Zithromac (TN); Zmax (TN); Azimycin (TN)

Products
AZITHROMYCIN (A-S Medication Solutions), AZITHROMYCIN (A-S Medication Solutions), AZITHROMYCIN (A-S Medication Solutions), AZITHROMYCIN (A-S Medication Solutions), AZITHROMYCIN (A-S Medication Solutions), AZITHROMYCIN (A-S Medication Solutions), AZITHROMYCIN (A-S Medication Solutions), AZITHROMYCIN (A-S Medication Solutions), AZITHROMYCIN (AiPing Pharmaceutical), AZITHROMYCIN (Alembic Pharmaceuticals Limited), AZITHROMYCIN (Alembic Pharmaceuticals Limited), AZITHROMYCIN (Alembic Pharmaceuticals Limited), AZITHROMYCIN (Alembic Pharmaceuticals), AZITHROMYCIN (Alembic Pharmaceuticals), AZITHROMYCIN (Alembic Pharmaceuticals), AZITHROMYCIN (American Health Packaging), AZITHROMYCIN (Asclemed USA), AZITHROMYCIN (Asclemed USA), AZITHROMYCIN (Aurobindo Pharma Limited), AZITHROMYCIN (Aurobindo Pharma Limited), AZITHROMYCIN (AvKARE), AZITHROMYCIN (Bionpharma), AZITHROMYCIN (Bionpharma), AZITHROMYCIN (Bryant Ranch Prepack), AZITHROMYCIN (Bryant Ranch Prepack), AZITHROMYCIN (Cardinal Health 107), AZITHROMYCIN (Coupler LLC), AZITHROMYCIN (DIRECT RX), AZITHROMYCIN (Direct_Rx), AZITHROMYCIN (Doc Rx), AZITHROMYCIN (Lannett Company), AZITHROMYCIN (Lupin Pharmaceuticals), AZITHROMYCIN (Lupin Pharmaceuticals), AZITHROMYCIN (Major Pharmaceuticals), AZITHROMYCIN (NuCare Pharmaceuticals), AZITHROMYCIN (NuCare Pharmaceuticals), AZITHROMYCIN (NuCare Pharmaceuticals), AZITHROMYCIN (NuCare Pharmaceuticals), AZITHROMYCIN (NuCare Pharmaceuticals), AZITHROMYCIN (NuCare Pharmaceuticals), AZITHROMYCIN (NuCare Pharmaceuticals), AZITHROMYCIN (NuCare Pharmaceuticals), AZITHROMYCIN (Preferred Pharmaceuticals), AZITHROMYCIN (Preferred Pharmaceuticals), AZITHROMYCIN (Preferred Pharmaceuticals), AZITHROMYCIN (Proficient Rx LP), AZITHROMYCIN (Proficient Rx LP), AZITHROMYCIN (Proficient Rx LP), AZITHROMYCIN (Proficient Rx LP), AZITHROMYCIN (Proficient Rx LP), AZITHROMYCIN (Proficient Rx LP), AZITHROMYCIN (Proficient Rx LP), AZITHROMYCIN (Proficient Rx LP), AZITHROMYCIN (REMEDYREPACK), AZITHROMYCIN (REMEDYREPACK), AZITHROMYCIN (REMEDYREPACK), AZITHROMYCIN (REMEDYREPACK), AZITHROMYCIN (Redpharm Drug), AZITHROMYCIN (Redpharm Drug), AZITHROMYCIN (Sandoz), AZITHROMYCIN (Sandoz), AZITHROMYCIN (Slate Run Pharmaceuticals), AZITHROMYCIN (Sportpharm LLC), AZITHROMYCIN (Zhejiang Poly Pharm.), AZITHROMYCIN (Zydus Lifesciences Limited), AZITHROMYCIN (Zydus Pharmaceuticals USA), AZITHROMYCIN DIHYDRATE (A-S Medication Solutions), AZITHROMYCIN DIHYDRATE (A-S Medication Solutions), AZITHROMYCIN DIHYDRATE (A-S Medication Solutions), AZITHROMYCIN DIHYDRATE (A-S Medication Solutions), AZITHROMYCIN DIHYDRATE (A-S Medication Solutions), AZITHROMYCIN DIHYDRATE (A-S Medication Solutions), AZITHROMYCIN DIHYDRATE (ACI Healthcare USA), AZITHROMYCIN DIHYDRATE (ACI Healthcare USA), AZITHROMYCIN DIHYDRATE (Advanced Rx Pharmacy of Tennessee), AZITHROMYCIN DIHYDRATE (Advanced Rx of Tennessee), AZITHROMYCIN DIHYDRATE (Advanced Rx of Tennessee), AZITHROMYCIN DIHYDRATE (Advanced Rx of Tennessee), AZITHROMYCIN DIHYDRATE (Asclemed USA), AZITHROMYCIN DIHYDRATE (AvPAK), AZITHROMYCIN DIHYDRATE (Bryant Ranch Prepack), AZITHROMYCIN DIHYDRATE (Coupler LLC), AZITHROMYCIN DIHYDRATE (Coupler LLC), AZITHROMYCIN DIHYDRATE (Coupler LLC), AZITHROMYCIN DIHYDRATE (DIRECT RX), AZITHROMYCIN DIHYDRATE (Health Department), AZITHROMYCIN DIHYDRATE (NuCare Pharmaceuticals), AZITHROMYCIN DIHYDRATE (NuCare Pharmaceuticals), AZITHROMYCIN DIHYDRATE (PD-Rx Pharmaceuticals), AZITHROMYCIN DIHYDRATE (PD-Rx Pharmaceuticals), AZITHROMYCIN DIHYDRATE (PD-Rx Pharmaceuticals), AZITHROMYCIN DIHYDRATE (Precision Dose), AZITHROMYCIN DIHYDRATE (Precision Dose), AZITHROMYCIN DIHYDRATE (Precision Dose), AZITHROMYCIN DIHYDRATE (Preferred Pharmaceuticals), AZITHROMYCIN DIHYDRATE (Preferred Pharmaceuticals), AZITHROMYCIN DIHYDRATE (Proficient Rx LP), AZITHROMYCIN DIHYDRATE (Proficient Rx LP), AZITHROMYCIN DIHYDRATE (Proficient Rx LP), AZITHROMYCIN DIHYDRATE (Proficient Rx LP), AZITHROMYCIN DIHYDRATE (Quality Care Products), AZITHROMYCIN DIHYDRATE (REMEDYREPACK), AZITHROMYCIN DIHYDRATE (REMEDYREPACK), AZITHROMYCIN DIHYDRATE (REMEDYREPACK), AZITHROMYCIN DIHYDRATE (REMEDYREPACK), AZITHROMYCIN DIHYDRATE (Redpharm Drug), AZITHROMYCIN DIHYDRATE (Redpharm Drug), AZITHROMYCIN DIHYDRATE (Slate Run Pharmaceuticals), AZITHROMYCIN DIHYDRATE (Sportpharm LLC), AZITHROMYCIN DIHYDRATE (TAGI Pharma), AZITHROMYCIN DIHYDRATE (TAGI Pharma)

Classification
Anatomical Therapeutic Chemical (ATC) classification > J ANTIINFECTIVES FOR SYSTEMIC USE > J01 ANTIBACTERIALS FOR SYSTEMIC USE > J01F MACROLIDES, LINCOSAMIDES AND STREPTOGRAMINS > J01FA Macrolides > J01FA10 Azithromycin
Anatomical Therapeutic Chemical (ATC) classification > S SENSORY ORGANS > S01 OPHTHALMOLOGICALS > S01A ANTIINFECTIVES > S01AA Antibiotics > S01AA26 Azithromycin
USP drug classification > Antibacterials > Macrolides > Azithromycin
USP drug classification > Ophthalmic Agents > Ophthalmic Anti-Infectives > Antibacterials, Ophthalmic > Azithromycin
Therapeutic category of drugs in Japan > 1  Agents affecting nervous system and sensory organs > 13  Agents affecting sensory organs > 131  Ophthalmic agents > 1317  Ophthalmic antibiotics
Therapeutic category of drugs in Japan > 6  Agents against pathologic organisms and parasites > 61  Antibiotics > 614  Acting mainly on gram-positive bacteria and mycoplasma > 6149  Others
Drug groups > Antibacterial > DG01551  Macrolide antibiotic > DG01875  15-Membered ring macrolide antibiotic > DG00606  Azithromycin
Drug groups > Transporter substrate > DG01665  ABCB1 substrate > DG00606  Azithromycin
Drug groups > Transporter inhibitor > DG01622  ABCB1 inhibitor > DG00606  Azithromycin
Drug classes > Antibacterial > DG01551  Macrolide antibiotic
Antimicrobials > Antibacterials > Protein biosynthesis inhibitor > Macrolide
Drugs listed in the Japanese Pharmacopoeia > Chemicals
New drug approvals in Japan [br08318.html] > Drugs with new active ingredients
Drug metabolizing enzymes and transporters [br08309.html] > Drug transporters

Comment
Therapeutic category: 1317 6149
ATC code: J01FA10 S01AA26
Chemical structure group: DG00606
Product (DG00606): D02134<JP/US> D06390<US>

Cross-references
CAS: 117772-70-0
PubChem: 7849195
ChEBI: 34546
LigandBox: D02134
J-GLOBAL: J1.893.284I
